# O1a-O7a:*-C7a:C1c-C1c
KEGG reaction class RC00037 (atom-type changes at the reaction centre, the different atoms and the matched atoms)

[Substrate-product pairs]
sn-Glycerol 3-phosphate / 2-Acyl-sn-glycerol 3-phosphate
Glycerol / 2-Acylglycerol
(S)-Malate / Sinapoyl malate
Phosphatidylcholine / 1-Acyl-sn-glycero-3-phosphocholine
Diacylglycerol / 1-Acylglycerol
(R)-Lactate / D-Alanyl-(R)-lactate
CDP-diacylglycerol / CDP-acylglycerol
N-Acetylneuraminate / N-Acetyl-7-O-acetylneuraminate
Isocitrate / 2-Caffeoylisocitrate
L-Carnitine / O-Acylcarnitine
L-Carnitine / L-Octanoylcarnitine
L-Carnitine / L-Palmitoylcarnitine
Phosphatidylglycerol / 1-Acyl-sn-glycero-3-phosphoglycerol
Phosphatidylethanolamine / 1-Acyl-sn-glycero-3-phosphoethanolamine
Phosphatidate / 1-Acyl-sn-glycerol 3-phosphate
Carnitine / O-Acetylcarnitine
1,2-Diacyl-sn-glycerol / 1-Acylglycerol
Poly(ribitol phosphate) / O-D-Alanyl-poly(ribitol phosphate)
sn-Glycero-3-phosphocholine / 2-Acyl-sn-glycero-3-phosphocholine
D-Glucarate / 2-O-Caffeoylglucarate
Phospholipid / Lysophospholipid
D-Galactarate / O-Feruloylgalactarate
Plasmenylcholine / 1-(1-Alkenyl)-sn-glycero-3-phosphocholine
(R)-3-Hydroxybutanoate / (R)-3-((R)-3-Hydroxybutanoyloxy)butanoate
1-Phosphatidyl-D-myo-inositol / 1-Acylglycerophosphoinositol
sn-Glycero-3-phosphoethanolamine / 2-Acyl-sn-glycero-3-phosphoethanolamine
2-Acetyl-1-alkyl-sn-glycero-3-phosphate / 1-Alkyl-sn-glycero-3-phosphate
Rosmarinate / (R)-3-(3,4-Dihydroxyphenyl)lactate
Hydroxymalonate / Sinapoyltartronate
Phosphatidylserine / 1-Acyl-sn-glycero-3-phosphoserine

[Reactions]
Acyl-CoA + 1-Acylglycerophosphoinositol <=> CoA + 1-Phosphatidyl-D-myo-inositol (R09034)
Cardiolipin + H2O <=> Monolysocardiolipin + Fatty acid (R09038)
2,3-Dehydroacyl-CoA + 1-Acylglycerol <=> CoA + 1,2-Diacyl-sn-glycerol (R03756)
Acyl-CoA + 1-Acylglycerol <=> CoA + 1,2-Diacyl-sn-glycerol (R03755)
Minovincinine + Acetyl-CoA <=> Echitovenine + CoA (R05870)
1-Radyl-2-acyl-sn-glycero-3-phosphocholine + H2O <=> 1-Organyl-2-lyso-sn-glycero-3-phosphocholine + Carboxylate (R07387)
Palmitoylphosphatidylcholine + Hexa-acyl lipid A in lipopolysaccharide <=> 2-Acyl-sn-glycero-3-phosphocholine + Hepta-acyl lipid A in lipopolysaccharide (R11223)
Chlorogenate + D-Glucarate <=> Quinate + 2-O-Caffeoylglucarate (R02998)
Phospholipid + 1,2-Diacyl-sn-glycerol <=> Lysophospholipid + Triacylglycerol (R05333)
Palmitoylphosphatidylcholine + Lipid IIA <=> 2-Acyl-sn-glycero-3-phosphocholine + Lipid IIB (R12206)
Palmitoylphosphatidylcholine + 2,3,2'3'-Tetrakis(3-hydroxytetradecanoyl)-D-glucosaminyl-1,6-beta-D-glucosamine 1,4'-bisphosphate <=> 2-Acyl-sn-glycero-3-phosphocholine + Lipid IVB (R12187)
Phosphatidylcholine + H2O <=> 1-Acyl-sn-glycero-3-phosphocholine + Linoleate (R07064)
Octadecanoyl-[acyl-carrier protein] + H. pylori KDO2-lipid IVA <=> Stearoyl-KDO2-lipid IVA + Acyl-carrier protein (R12193)
Phosphatidylcholine + H2O <=> 1-Acyl-sn-glycero-3-phosphocholine + Carboxylate (R01313)
2-Acyl-sn-glycero-3-phosphoethanolamine + H2O <=> Fatty acid + sn-Glycero-3-phosphoethanolamine (R03417)
1-Phosphatidyl-D-myo-inositol + H2O <=> 1-Acylglycerophosphoinositol + Carboxylate (R03360)
Phosphatidylcholine + H2O <=> 1-Acyl-sn-glycero-3-phosphocholine + (9Z,12Z,15Z)-Octadecatrienoic acid (R07859)
2-Acetyl-1-alkyl-sn-glycero-3-phosphocholine + H2O <=> 1-Organyl-2-lyso-sn-glycero-3-phosphocholine + Acetate (R04452)
Dodecanoyl-[acyl-carrier protein] + KDO2-lipid IVA <=> Lauroyl-KDO2-lipid IV(A) + Acyl-carrier protein (R05146)
Acyl-CoA + 1-Acyl-sn-glycero-3-phosphoserine <=> CoA + Phosphatidylserine (R09035)
ATP + D-Alanine + Poly(ribitol phosphate) <=> AMP + Diphosphate + O-D-Alanyl-poly(ribitol phosphate) (R02718)
Acyl-CoA + Monolysocardiolipin <=> CoA + Cardiolipin (R09037)
1-(1-Alkenyl)-sn-glycero-3-phosphate + Acyl-CoA <=> 2-Acyl-1-(1-alkenyl)-sn-glycero-3-phosphate + CoA (R07382)
sn-Glycero-3-phosphocholine + Carboxylate <=> 2-Acyl-sn-glycero-3-phosphocholine + H2O (R02744)
Phosphatidylcholine + H2O <=> 1-Acyl-sn-glycero-3-phosphocholine + Arachidonate (R01317)
Phosphatidylcholine + Dolichol <=> Acyldolichol + 1-Acyl-sn-glycero-3-phosphocholine (R04227)
Caffeoyl-CoA + Isocitrate <=> CoA + 2-Caffeoylisocitrate (R01946)
Plasmenylcholine + H2O <=> 1-(1-Alkenyl)-sn-glycero-3-phosphocholine + Fatty acid (R03107)
1-O-Sinapoyl-beta-D-glucose + (S)-Malate <=> D-Glucose + Sinapoyl malate (R03323)
Tetradecanoyl-[acp] + Lauroyl-KDO2-lipid IV(A) <=> KDO2-lipid A + Acyl-carrier protein (R05075)
2-Acetyl-1-alkyl-sn-glycero-3-phosphocholine + 1-Organyl-2-lyso-sn-glycero-3-phospholipid <=> 1-Radyl-2-acetyl-sn-glycero-3-phospholipid + 1-Organyl-2-lyso-sn-glycero-3-phosphocholine (R04722)
Hexadecenoyl-[acyl-carrier protein] + KDO2-lipid IVA <=> (9Z)-Hexadec-9-enoyl-KDO2-lipid IV(A) + Acyl-carrier protein (R10906)
Caffeoyl-CoA + (R)-3-(3,4-Dihydroxyphenyl)lactate <=> CoA + Rosmarinate (R03374)
Acetyl-CoA + 27-O-Demethyl-25-O-desacetylrifamycin SV <=> CoA + 27-O-Demethylrifamycin SV (R06997)
Acyl-CoA + 1-(1-Alkenyl)-sn-glycero-3-phosphoethanolamine <=> CoA + O-1-Alk-1-enyl-2-acyl-sn-glycero-3-phosphoethanolamine (R04413)
Phosphatidate + CoA <=> 1-Acyl-sn-glycerol 3-phosphate + Acyl-CoA (R02241)
1-Radyl-2-acyl-sn-glycero-3-phosphocholine + 1-Alkyl-2-lyso-sn-glycero-3-phosphoethanolamine <=> 1-Alkyl-2-acylglycerophosphoethanolamine + 1-Organyl-2-lyso-sn-glycero-3-phosphocholine (R04721)
Diacylglycerol + H2O <=> 1-Acylglycerol + Carboxylate (R05209)
1-Alkyl-2-acetyl-sn-glycerol + H2O <=> 1-Alkyl-sn-glycerol + Acetate (R04043)
Feruloyl-CoA + D-Galactarate <=> CoA + O-Feruloylgalactarate (R03727)
Phosphatidylcholine + H2O <=> 1-Acyl-sn-glycero-3-phosphocholine + Fatty acid (R01315)
Acyl-CoA + 1-Organyl-2-lyso-sn-glycero-3-phosphocholine <=> CoA + 1-Radyl-2-acyl-sn-glycero-3-phosphocholine (R03438)
Acetyl-CoA + 1-Organyl-2-lyso-sn-glycero-3-phosphocholine <=> CoA + 2-Acetyl-1-alkyl-sn-glycero-3-phosphocholine (R03437)
Sinapoyl-CoA + Hydroxymalonate <=> CoA + Sinapoyltartronate (R03965)
Phosphatidylethanolamine + H2O <=> 1-Acyl-sn-glycero-3-phosphoethanolamine + Fatty acid (R02053)
Phosphatidylcholine + Sterol <=> 1-Acyl-sn-glycero-3-phosphocholine + Steryl ester (R02114)
C22963 + H2O <=> C22964 + Unsaturated fatty acid (R13394)
1,2-Diacyl-sn-glycerol + H2O <=> 1-Acylglycerol + Fatty acid (R02687)
C22966 + H2O <=> C22967 + Unsaturated fatty acid (R13395)
Acyl-[acyl-carrier protein] + 1-Acyl-sn-glycerol 3-phosphate <=> Acyl-carrier protein + Phosphatidate (R09381)
1-Alkyl-2-arachidonyl-sn-glycero-3-phosphocholine + 1-Alkyl-2-lyso-sn-glycero-3-phosphoethanolamine <=> 1-Alkyl-2-arachidonyl-sn-glycero-3-phosphoethanolamine + 1-Organyl-2-lyso-sn-glycero-3-phosphocholine (R04720)
1,2-Diacyl-sn-glycerol + Sterol <=> 1-Acylglycerol + Steryl ester (R02693)
Arachidonyl-CoA + CDP-acylglycerol <=> CoA + CDP-diacylglycerol (R01798)
O-1-Alk-1-enyl-2-acyl-sn-glycero-3-phosphoethanolamine + H2O <=> 1-(1-Alkenyl)-sn-glycero-3-phosphoethanolamine + Carboxylate (R07379)
Tetradecanoyl-[acp] + (9Z)-Hexadec-9-enoyl-KDO2-lipid IV(A) <=> Palmitoleoyl-myristoyl-KDO2-lipid A + Acyl-carrier protein (R12197)
1,2-Diacyl-sn-glycerol + Cholesterol <=> 1-Acylglycerol + Cholesterol ester (R02692)
4'-O-Desmethyl-3-O-acetylpapaveroxine + H2O <=> 4'-O-Desmethylpapaveroxine + Acetate (R11694)
Palmitoylphosphatidylcholine + KDO2-lipid A <=> 2-Acyl-sn-glycero-3-phosphocholine + C16-KDO2-lipid A (R12211)
3-O-Acetylpapaveroxine + H2O <=> Papaveroxine + Acetate (R11693)
2-Acyl-sn-glycero-3-phosphocholine + H2O <=> sn-Glycero-3-phosphocholine + Fatty acid (R02747)
O-Acylcarnitine + H2O <=> Fatty acid + L-Carnitine (R01924)
Acyl-CoA + 1-Acyl-sn-glycero-3-phosphoglycerol <=> CoA + Phosphatidylglycerol (R09036)
Acyl-CoA + 1-Acyl-sn-glycero-3-phosphocholine <=> CoA + Phosphatidylcholine (R01318)
Phosphatidylethanolamine + CoA <=> 1-Acyl-sn-glycero-3-phosphoethanolamine + Acyl-CoA (R04480)
sn-Glycerol 3-phosphate + Acyl-CoA <=> 2-Acyl-sn-glycerol 3-phosphate + CoA (R06872)
2,3-Dehydroacyl-CoA + 1-Acyl-sn-glycerol 3-phosphate <=> CoA + Phosphatidate (R02760)
Acyl-CoA + 1-Alkyl-sn-glycero-3-phosphate <=> CoA + 2-Acyl-1-alkyl-sn-glycero-3-phosphate (R04361)
Acyl-CoA + 1-(1-Alkenyl)-sn-glycero-3-phosphocholine <=> CoA + Plasmenylcholine (R03109)
5-(3,4-Diacetoxybut-1-ynyl)-2,2'-bithiophene + H2O <=> 5-(3-Hydroxy-4-acetoxybut-1-ynyl)-2,2'-bithiophene + Acetate (R04525)
Acetyl-CoA + alpha-2,8-Linked polymer of sialic acid <=> CoA + Polysialic acid acetylated at O-7 (R04484)
Acetyl-CoA + 1-Alkyl-sn-glycero-3-phosphate <=> CoA + 2-Acetyl-1-alkyl-sn-glycero-3-phosphate (R03455)
Acetyl-CoA + N-Acetylneuraminate <=> CoA + N-Acetyl-7-O-acetylneuraminate (R01807)
Octanoyl-CoA + L-Carnitine <=> CoA + L-Octanoylcarnitine (R03779)
D-Alanine + (R)-Lactate + ATP <=> D-Alanyl-(R)-lactate + ADP + Orthophosphate (R09588)
Acetyl-CoA + Carnitine <=> CoA + O-Acetylcarnitine (R02396)
Palmitoyl-CoA + L-Carnitine <=> CoA + L-Palmitoylcarnitine (R01923)
(R)-3-((R)-3-Hydroxybutanoyloxy)butanoate + H2O <=> 2 (R)-3-Hydroxybutanoate (R00048)
2-Acylglycerol + H2O <=> Glycerol + Fatty acid (R01352)
Tetradecanoyl-[acp] + Stearoyl-KDO2-lipid IVA <=> H. pylori KDO2-lipid A + Acyl-carrier protein (R12194)
Palmitoylphosphatidylcholine + Deacyl-lipid IVA <=> 2-Acyl-sn-glycero-3-phosphocholine + Deacyl-lipid IVB (R12200)
C22964 + Stearoyl-CoA <=> C22965 + CoA (R13396)

[Pathways]
Tyrosine metabolism (rn00350)
Lipopolysaccharide biosynthesis (rn00540)
Glycerolipid metabolism (rn00561)
Glycosylphosphatidylinositol (GPI)-anchor biosynthesis (rn00563)
Glycerophospholipid metabolism (rn00564)
Ether lipid metabolism (rn00565)
Butanoate metabolism (rn00650)
Indole alkaloid biosynthesis (rn00901)
Isoquinoline alkaloid biosynthesis (rn00950)
Biosynthesis of ansamycins (rn01051)
Metabolic pathways (rn01100)
Biosynthesis of secondary metabolites (rn01110)

[Orthologs]
carnitine O-acetyltransferase [EC:2.3.1.7] (K00624)
lecithin-cholesterol acyltransferase [EC:2.3.1.43] (K00650)
1-acyl-sn-glycerol-3-phosphate acyltransferase [EC:2.3.1.51] (K00655)
phospholipid:diacylglycerol acyltransferase [EC:2.3.1.158] (K00679)
triacylglycerol lipase [EC:3.1.1.3] (K01046)
secretory phospholipase A2 [EC:3.1.1.4] (K01047)
phospholipase A1/A2 [EC:3.1.1.32 3.1.1.4] (K01058)
platelet-activating factor acetylhydrolase [EC:3.1.1.47] (K01062)
Kdo2-lipid IVA lauroyltransferase/acyltransferase [EC:2.3.1.241 2.3.1.-] (K02517)
lauroyl-Kdo2-lipid IVA myristoyltransferase [EC:2.3.1.243] (K02560)
D-alanine--poly(phosphoribitol) ligase subunit 1 [EC:6.1.1.13] (K03367)
lysophospholipase II [EC:3.1.1.5] (K06130)
hydroxybutyrate-dimer hydrolase [EC:3.1.1.22] (K07518)
carnitine O-palmitoyltransferase 1, liver isoform [EC:2.3.1.21] (K08765)
carnitine O-palmitoyltransferase 2 [EC:2.3.1.21] (K08766)
serine carboxypeptidase-like 8 [EC:3.4.16.- 2.3.1.92] (K09757)
Kdo2-lipid IVA 3' secondary acyltransferase [EC:2.3.1.-] (K09778)
bile salt-stimulated lipase [EC:3.1.1.3 3.1.1.13] (K12298)
minovincinine 19-hydroxy-O-acetyltransferase (K12699)
lipid IVA palmitoyltransferase [EC:2.3.1.251] (K12973)
KDO2-lipid IV(A) palmitoleoyltransferase [EC:2.3.1.242] (K12974)
glycerol-3-phosphate acyltransferase [EC:2.3.1.15 2.3.1.198] (K13508)
lysophosphatidate acyltransferase [EC:2.3.1.51] (K13509)
lysophosphatidylcholine acyltransferase / lyso-PAF acetyltransferase [EC:2.3.1.23 2.3.1.67] (K13510)
monolysocardiolipin acyltransferase [EC:2.3.1.-] (K13511)
lysophospholipid acyltransferase [EC:2.3.1.23 2.3.1.-] (K13512)
lysocardiolipin and lysophospholipid acyltransferase [EC:2.3.1.- 2.3.1.51] (K13513)
lysophosphatidylglycerol acyltransferase 1 [EC:2.3.1.-] (K13514)
lysophospholipid acyltransferase 5 [EC:2.3.1.23 2.3.1.-] (K13515)
lysophospholipid acyltransferase 7 [EC:2.3.1.-] (K13516)
lysophospholipid acyltransferase 1/2 [EC:2.3.1.51 2.3.1.-] (K13517)
lysophospholipid acyltransferase [EC:2.3.1.51 2.3.1.23 2.3.1.-] (K13519)
lysophosphatidic acid acyltransferase / lysophosphatidylinositol acyltransferase [EC:2.3.1.51 2.3.1.-] (K13523)
patatin-like phospholipase domain-containing protein 3 [EC:3.1.1.3 2.3.1.-] (K13534)
cardiolipin-specific phospholipase [EC:3.1.1.-] (K13535)
abhydrolase domain-containing protein 5 [EC:2.3.1.51] (K13699)
abhydrolase domain-containing protein 6 [EC:3.1.1.23] (K13700)
abhydrolase domain-containing protein 12 [EC:3.1.1.23] (K13704)
pancreatic triacylglycerol lipase [EC:3.1.1.3] (K14073)
pancreatic lipase-related protein 1 [EC:3.1.1.3] (K14074)
pancreatic lipase-related protein 2 [EC:3.1.1.3] (K14075)
pancreatic lipase-related protein 3 [EC:3.1.1.3] (K14076)
D-alanine--poly(phosphoribitol) ligase subunit 2 [EC:6.1.1.13] (K14188)
gastric triacylglycerol lipase [EC:3.1.1.3] (K14452)
2-acylglycerol O-acyltransferase 3 [EC:2.3.1.20 2.3.1.22] (K14456)
2-acylglycerol O-acyltransferase 2 [EC:2.3.1.22] (K14457)
2-acylglycerol O-acyltransferase 1 [EC:2.3.1.22] (K14458)
phospholipase B1, membrane-associated [EC:3.1.1.4 3.1.1.5] (K14621)
TAG lipase / steryl ester hydrolase / phospholipase A2 / LPA acyltransferase [EC:3.1.1.3 3.1.1.13 3.1.1.4 2.3.1.51] (K14674)
TAG lipase / lysophosphatidylethanolamine acyltransferase [EC:3.1.1.3 2.3.1.-] (K14675)
lysophospholipid hydrolase [EC:3.1.1.5] (K14676)
D-alanine---(R)-lactate ligase [EC:6.1.2.1] (K15739)
acetyltransferase (K16023)
cytosolic phospholipase A2 [EC:3.1.1.4] (K16342)
calcium-independent phospholipase A2 [EC:3.1.1.4] (K16343)
platelet-activating factor acetylhydrolase IB subunit alpha (K16794)
platelet-activating factor acetylhydrolase IB subunit beta/gamma [EC:3.1.1.47] (K16795)
patatin-like phospholipase domain-containing protein 2 [EC:3.1.1.3] (K16816)
HRAS-like suppressor 3 [EC:3.1.1.32 3.1.1.4] (K16817)
lipase ATG15 [EC:3.1.1.3] (K17900)
lysophosphatidiate acyltransferase [EC:2.3.1.51] (K19007)
carnitine O-palmitoyltransferase 1, muscle isoform [EC:2.3.1.21] (K19523)
carnitine O-palmitoyltransferase 1, brain isoform [EC:2.3.1.21] (K19524)
rosmarinate synthase [EC:2.3.1.140] (K21425)
3-O-acetylpapaveroxine carboxylesterase [EC:3.1.1.105] (K22097)
hepatic triacylglycerol lipase [EC:3.1.1.3] (K22283)
endothelial lipase [EC:3.1.1.3] (K22284)
1-acylglycerol-3-phosphate O-acyltransferase [EC:2.3.1.51] (K22831)
post-GPI attachment to proteins factor 2 (K23552)
post-GPI attachment to proteins factor 3 (K23553)
membrane-bound O-acyltransferase GUP1_2 (K25162)
DGAT1/2-independent enzyme synthesizing storage lipids [EC:2.3.1.- 2.3.1.20 2.3.1.22] (K29025)
